Organism: Bacillus subtilis 168
Source: SubtiWiki

Genes in order:
1. ptsG (BSU_13890): glucose permease, trigger enzyme
2. ptsH (BSU_13900): histidine-containing phosphocarrier protein HPr of the PTS
3. ptsI (BSU_13910): phosphotransferase system (PTS) enzyme I

Antitermination: glcT
Sigma factor: sigA
Negative regulation: stringent response

Operon: ptsG to ptsI operon
